viridicatin biosynthesis (MetaCyc pathway; reactions matched in BKMS-react)

- cyclopeptine synthase (EC 6.3.2.40): 2 ATP + S-adenosyl-L-methionine + anthranilate + L-phenylalanine = cyclopeptine + 2 AMP + 2 diphosphate + S-adenosyl-L-homocysteine
   note: natural substrates
   ids: MetaCyc RXN-13989; BRENDA BR50555
- no enzyme assigned: cyclopeptine + 2-oxoglutarate + dioxygen = dehydrocyclopeptine + succinate + CO2 + H2O
   note: natural substrates
   ids: MetaCyc RXN-16976
- no enzyme assigned: dehydrocyclopeptine + 2-oxoglutarate + dioxygen = (-)-cyclopenine + succinate + CO2
   note: natural substrates
   ids: MetaCyc RXN-16977
-  (EC 4.1.99.r): (-)-cyclopenine = viridicatin + methyl isocyanate + H+
   note: natural substrates
   ids: MetaCyc RXN-16978
- no enzyme assigned: methyl isocyanate + H2O + H+ = methylamine + CO2
   note: natural substrates
   ids: MetaCyc RXN-23354
Gene names in square brackets are Swiss-Prot proteins with that EC number.